# CDK1

Organism: Mus musculus
Source: iPTMnet
Note: the organism is that of the substrates

Substrates (phosphorylation sites) (14):
- Birc5 (baculoviral IAP repeat-containing 5): T34 (UniProt); PMID 10949038
- Cdkn1b (cyclin dependent kinase inhibitor 1B): T187 (UniProt); PMID 9399644
- Cgas (cyclic GMP-AMP synthase): S291 (UniProt); PMID 26440888
- Des (desmin): S28 (UniProt); S32 (UniProt); S7 (UniProt); PMID 21183079, 27565725
- Fry (FRY microtubule binding protein): T2516 (UniProt); PMID 22753416
- Kat5 (K(lysine) acetyltransferase 5): S90 (UniProt); PMID 30297459
- Krt5 (keratin 5): T145 (UniProt); T24 (UniProt); PMID 29518391
- Lmna (lamin A): S392 (UniProt); PMID 19131326
- Nr1d1 (nuclear receptor subfamily 1, group D, member 1): T275 (UniProt); PMID 27238018
- Pml (promyelocytic leukemia): S528 (UniProt); PMID 19131326
- Stmn1 (stathmin 1): S25 (UniProt); S38 (UniProt); PMID 15345747
- Tubb3 (tubulin, beta 3 class III): S172 (UniProt); PMID 16371510
- Tubb5 (tubulin, beta 5 class I): S172 (UniProt); PMID 16371510
- Zar1 (zygote arrest 1): S161 (UniProt); T154 (UniProt); PMID 36264786
